Reaction: UDP-D-glucose + DIMBOA <-> UDP + DIMBOA glucoside (SABIO-RK)

Zea mays: 2,4-dihydroxy-7-methoxy-2H-1,4-benzoxazin-3(4H)-one 2-D-glucosyltransferase (EC 2.4.1.202).
  - DIMBOA + UDP-D-glucose => DIMBOA glucoside + UDP; rate law Michaelis-Menten; recombinant; pH 8.2, 37 °C; Km(DIMBOA) 8.1e-05 M, concentration(UDP-D-glucose) 0.002 M, concentration(DIMBOA) 5e-05 to 0.0012 M, kcat/Km(DIMBOA) 2.8e+05 M^-1 s^-1, kcat 22.7 s^-1
  - UDP-D-glucose + DIMBOA => DIMBOA glucoside + UDP; rate law Michaelis-Menten; recombinant; pH 8.2, 37 °C; concentration(UDP-D-glucose) 5e-05 to 0.0012 M, kcat 22.6 s^-1, concentration(DIMBOA) 0.0007 M, kcat/Km(UDP-D-glucose) 2.8e+05 M^-1 s^-1, Km(UDP-D-glucose) 8.1e-05 M
  - DIMBOA + UDP-D-glucose => UDP + DIMBOA glucoside; rate law Michaelis-Menten; recombinant; pH 8.2, 37 °C; concentration(UDP-D-glucose) 5e-05 to 0.0012 M, concentration(DIMBOA) 0.0007 M, kcat 22.6 s^-1, kcat/Km(UDP-D-glucose) 1.17e+05 M^-1 s^-1, Km(UDP-D-glucose) 9.6e-05 M
Zea mays: 2,4-dihydroxy-7-methoxy-2H-1,4-benzoxazin-3(4H)-one 2-D-glucosyltransferase (EC 2.4.1.202), BX9 (B4G072). Source: Two glucosyltransferases are involved in detoxification of benzoxazinoids in maize (PMID 11851909).
  - DIMBOA + UDP-D-glucose => UDP + DIMBOA glucoside; rate law Michaelis-Menten; recombinant; pH 8.2, 37 °C; concentration(DIMBOA) 5e-05 to 0.0012 M, concentration(UDP-D-glucose) 0.002 M, kcat 11.6 s^-1, kcat/Km(DIMBOA) 1.63e+05 M^-1 s^-1, Km(DIMBOA) 7.1e-05 M
Zea mays: 2,4-dihydroxy-7-methoxy-2H-1,4-benzoxazin-3(4H)-one 2-D-glucosyltransferase (EC 2.4.1.202), BX9 (B4G072). Source: Hydroxamic Acid glucosyltransferases from maize seedlings (PMID 16666853).
  - UDP-D-glucose + DIMBOA => UDP + DIMBOA glucoside; tissue seedling; rate law Michaelis-Menten; pH 8.2, 37 °C; Km(DIMBOA) 0.000217 M, concentration(unknown compound) 0.1 mg/ml, concentration(DIMBOA) 6.7e-05 to 0.001 M, concentration(UDP-D-glucose) 0.00106 M
  - UDP-D-glucose + DIMBOA => UDP + DIMBOA glucoside; tissue seedling; rate law Michaelis-Menten; pH 8.2, 37 °C; concentration(UDP-D-glucose) 6.7e-05 to 0.001 M, concentration(unknown compound) 0.1 mg/ml, Km(UDP-D-glucose) 0.000286 M, concentration(DIMBOA) 0.000372 M
  - DIMBOA + UDP-D-glucose => UDP + DIMBOA glucoside; tissue seedling; rate law Michaelis-Menten; pH 8.2, 37 °C; concentration(DIMBOA) 6.7e-05 to 0.001 M, Km(DIMBOA) 0.000174 M, concentration(UDP-D-glucose) 0.00106 M, concentration(unknown compound) 0.1 mg/ml
  - DIMBOA + UDP-D-glucose => UDP + DIMBOA glucoside; tissue seedling; rate law Michaelis-Menten; pH 8.2, 37 °C; Km(UDP-D-glucose) 0.0002 M, concentration(DIMBOA) 0.000372 M, concentration(unknown compound) 0.1 mg/ml, concentration(UDP-D-glucose) 6.7e-05 to 0.001 M